The Wnt pathway in normal tissue (A) and in our two pancreoblastoma cases (B)
Case Report: Two Cases of Metastatic Pancreatoblastoma in Adults: Efficacy of Folfirinox and Implication of the Wnt/β-Catenin Pathway in Genomic Analysis. Jean-Luc Raoul, et al. Front Oncol. 2021;11:564506. PMC8007973, F4

Model of the Wnt pathway in normal tissue (A) and in our two pancreoblastoma cases (B). (A) In normal tissue— (left part) ln the absence of Wnt ligand, the β-catenin destruction complex maintains low cytoplasmic levels of β-catenin. In the destruction complex, β-catenin is phosphorylated at sites S33/S37 and T41/S45 by casein kinase 1 (CK1) and glycogen synthase kinase 3 (GSK3), respectively. Phosphorylated β-catenin is recognized by the β-Transducin Repeat Containing E3 Ubiquitin Protein Ligase (β-TRCP), which catalyzes its polyubiquitylation. Polyubiquitylated β-catenin, in turn, is degraded by the proteasome. (right part) In the presence of Wnt ligand, the signalosome is assembled and the β-catenin degradation is disrupted, leading to cytoplasmic accumulation. Entry of β-catenin into the nucleus promotes the formation of the enhanceosome to drive the transcription of Wnt target genes [Illustration adapted from Anthony et al. ()]. (B) In our two pancreoblastoma cases. (left part) The CTNNB1 S37C mutation present in case 1 does not allow the β-catenin phosphorylation by CK1this site. (right part) The APC deletion in case 2 does not allow the building of β-catenin destruction complex. Both alterations, CTNNB1 S37C mutation and APC deletion, prevent the β-catenin interaction with E3 ubiquitine ligase and its degradation by the proteasome. The β-catenin accumulation in the cytoplasm leads to its constitutive translocation into the nucleus promoting the formation of the enhanceosome where its binding with TCF results in the constitutive activation of the Wnt signaling pathway.

Text mining of the figure suggests these Homo sapiens genes: APC, CTNNB1, LRP6, LRP5
